Text mining of the figure suggests these Homo sapiens genes: RHOA, ROCK1, ROCK2, RGMA

Caption: RGMa signaling in aNSCs. Adult neural stem cells residing in the subgranular zone of the dentate gyrus are self-renewing, multipotent cells that differentiate into neurons and neuroglia throughout adulthood. We found that RGMa activates the RhoA/ROCK pathway in aNSCs via the Neogenin receptor. This activation causes inhibition of neurite growth and induction of cell death, resulting in RGMa-mediated suppression of adult neurogenesis. aNSCs indicates adult neural stem cells; RGMa, repulsive guidance molecule A; RhoA, ras homolog gene family member A; ROCK, Rho-associated protein kinase.
Paper: Repulsive Guidance Molecule A Regulates Adult Neurogenesis Via the Neogenin Receptor. Toke Jost Isaksen, et al. Neurosci Insights. 2020;15:2633105520948481. PMC7430068, F1
Pathway figure: RGMa signaling in aNSCs
